Type: complex
Organism: Homo sapiens

Curated causal relations that act on it:
- SLC30A2 (Proton-coupled zinc antiporter SLC30A2) is a component of [this complex].
  Evidence (PMID 29048339; Homo sapiens): ZNT transporters function as zinc/proton exchangers [19,20], and can form homodimers or heterodimers. This review outlines the functions of ZNT and ZIP transporters in the regulation and function of secretory pathways, in particular, the early secretory pathway, focusing on several recent aspects of the molecular processes underlying the ER stress response, as well as the activation of zinc-requiring ectoenzymes. Zinc transporters also play important roles in secretory granules/vesicles that contain high amounts of zinc, such as insulin granules, synaptic vesicles, and secretory vesicles involved in milk secretion
- SLC30A3 (Probable proton-coupled zinc antiporter SLC30A3) is a component of [this complex].
  Evidence (PMID 29048339; Homo sapiens): ZNT transporters function as zinc/proton exchangers [19,20], and can form homodimers or heterodimers. This review outlines the functions of ZNT and ZIP transporters in the regulation and function of secretory pathways, in particular, the early secretory pathway, focusing on several recent aspects of the molecular processes underlying the ER stress response, as well as the activation of zinc-requiring ectoenzymes. Zinc transporters also play important roles in secretory granules/vesicles that contain high amounts of zinc, such as insulin granules, synaptic vesicles, and secretory vesicles involved in milk secretion

Regulated entity: ZNT2-ZNT3 proton-coupled zinc antiporter complex
Identifier: SIGNOR-C686
Members: SLC30A3, SLC30A2